Regulon: AzrR regulon
Organism: Shewanella pealeana ATCC 700345
Source: RegPrecise 3
Regulator type: Transcription factor
Regulation mode: repressor
Size: 3 genes in 2 operons
Method: comparative genomics reconstruction; positions are relative to the first gene's start codon
Biological process: Superoxide stress response
Effector: Paraquat
Regulator family: [Other]
Regulator locus tag: Spea_0888
Regulog: AzrR - Shewanellaceae

Regulated operons:
- azrR. Site: CTTTACCAAACAAAGTAAAG at -104 (score 5.6). Genes: azrR (Spea_0888): putative transcriptional regulator of azoreductase, AsnC family.
- azr-SO3586. Site: CTTTACTTTGTTTGGTAAAG at -65 (score 5.6). Genes: azr (Spea_0887): NADPH-dependent FMN reductase; SO3586 (Spea_0886): Glyoxalase family protein.
